Tetrahydrofolate interconversion in Borrelia hermsii (strain HS1 / DAH)

Class: One-carbon metabolism

Member: Serine hydroxymethyltransferase, gene glyA (BH0601), UniProt B2S0U9, EC 2.1.2.1
  (6R)-5,10-methylene-5,6,7,8-tetrahydrofolate + glycine + H2O = (6S)-5,6,7,8-tetrahydrofolate + L-serine [RHEA:15481]
  Cofactors: pyridoxal 5'-phosphate
  Location: Cytoplasm
  Function: Catalyzes the reversible interconversion of serine and glycine with tetrahydrofolate (THF) serving as the one-carbon carrier. This reaction serves as the major source of one-carbon groups required for the biosynthesis of purines, thymidylate, methionine, and other important biomolecules. Also exhibits THF-independent aldolase activity toward beta-hydroxyamino acids, producing glycine and aldehydes, via a retro-aldol mechanism.
  Evidence for the pathway: by sequence model
